Pathway figure: Insights Into the Peroxisomal Protein Inventory of Zebrafish
Paper: Insights Into the Peroxisomal Protein Inventory of Zebrafish. Maki Kamoshita, et al. Front Physiol. 2022;13:822509. PMC8919083, F3

Caption: Schematic representation of the pathways of fatty acid β-oxidation (A), ether phospholipid synthesis (B) and purine catabolism (C) in peroxisomes. (A) Peroxisomes degrade fatty acids in four consecutive steps: (1) oxidation, (2) hydration, (3) dehydrogenation, and (4) thiolytic cleavage. Step 1 is performed by multiple acyl-CoA oxidases (1-n) with different substrate specificities. Steps 2 and 3 involve two bifunctional proteins (L-BP, D-BP) harbouring both enoyl-CoA hydratase and 3-hydroxy-acyl-CoA dehydrogenase activity. Step 4 requires different thiolases (e.g., ACAA1, SCPx). Peroxisomes have acquired a set of accessory enzymes (e.g., for fatty acid α-oxidation) to transform the acyl-CoA esters of those fatty acids (FA), which cannot directly enter the β-oxidation pathway (e.g., phytanic acid) (see text for details). (B) The first three steps of ether phospholipid synthesis take place in peroxisomes; synthesis continues in the endoplasmic reticulum (ER). (C) Enzymes involved in purine catabolism in different vertebrate groups and their excretion products. Note that the cellular localisation (cytosolic, peroxisomal) of these enzymes varies amongst vertebrate species. Xanthine oxidase is cytosolic (Cyt) in H. sapiens (Hs) and D. rerio (Dr). Urate oxidase, HIUase, OHCU decarboxylase, and allantoicase are supposed to localise to peroxisomes (PO) in D. rerio, but are absent in H. sapiens (asterisks) (see also ). Allantoinase is cytosolic in D. rerio, but absent in H. sapiens (asterisks). AADHAPR, alkyl-dihydroxyacetone phosphate reductase; ADHAPS, alkyl-dihydroxyacetone phosphate synthase; DHAP, dihydroxyacetone phosphate; DHAPAT, dihydroxyacetone phosphate acyltransferase; FAR1/2, fatty acyl-CoA reductases 1/2; HIUase, 5-hydroxyisourate hydrolase; OHCU decarboxylase, 2-oxo-4-hydroxy-4-carboxy-5-ureidoimidazoline decarboxylase (adapted from ).
